Mboat2 (Membrane-bound glycerophospholipid O-acyltransferase 2, Q8R3I2), Mus musculus
============================================================

Lipid metabolism enzyme curated in SwissLipids (SLP:000000287). Curated reactions: 7.

- (9Z)-octadecenoyl-CoA + 1-hexadecanoyl-sn-glycero-3-phosphocholine => CoA + 1-hexadecanoyl-2-(9Z-octadecenoyl)-sn-glycero-3-phosphocholine [RHEA:35992]
- 1-hexadecanoyl-sn-glycero-3-phosphoethanolamine + (9Z)-octadecenoyl-CoA => 1-hexadecanoyl-2-(9Z-octadecenoyl)-sn-glycero-3-phosphoethanolamine + CoA [RHEA:36016]
- 1-(9Z-octadecenoyl)-sn-glycero-3-phosphoethanolamine + (9Z)-octadecenoyl-CoA => 1,2-di-(9Z-octadecenoyl)-sn-glycero-3-phosphoethanolamine + CoA [RHEA:37500]
- 1-octadecanoyl-sn-glycero-3-phosphocholine + (9Z)-octadecenoyl-CoA => 1-octadecanoyl-2-(9Z-octadecenoyl)-sn-glycero-3-phosphocholine + CoA [RHEA:37520]
- 1-octadecanoyl-sn-glycero-3-phosphoethanolamine + (9Z)-octadecenoyl-CoA => CoA + 1-octadecanoyl-2-(9Z-octadecenoyl)-sn-glycero-3-phosphoethanolamine [RHEA:37524]
- (9Z)-octadecenoyl-CoA + 1-O-(alk-1Z-enyl)-sn-glycero-3-phosphoethanolamine => CoA + 1-(Z)-alk-1-enyl-2-oleoyl-sn-glycero-3-phosphoethanolamine zwitterion [RHEA:37632]
- (9Z)-octadecenoyl-CoA + 1-O-(1Z-alkenyl)-sn-glycero-3-phosphocholine => CoA + 1-O-(1Z)-alkenyl-2-(9Z)-octadecenoyl-sn-glycero-3-phosphocholine [RHEA:37628]